# PhrR regulon

Organism: Pseudomonas mendocina ymp
Source: RegPrecise 3
Regulator type: Transcription factor
Regulation mode: repressor
Size: 19 genes in 5 operons
Method: comparative genomics reconstruction; positions are relative to the first gene's start codon

Regulated operons:
Operon COG3380-PF09493
  Site: TGTACATGAAAACATTCTTGTATA at -75 (score 5.9)
  COG3380 (Pmen_1075): Predicted NAD/FAD-dependent oxidoreductase
  PF09493 (Pmen_1074): Tryptophan-rich protein (DUF2389)
Operon COG1090-hemH
  Site: TATACAAGAATGTTTTCATGTACA at -131 (score 6.1)
  COG1090 (Pmen_1076): Predicted nucleoside-diphosphate sugar epimerase
  hemH (Pmen_1077): Ferrochelatase, protoheme ferro-lyase (EC 4.99.1.1)
Operon mcp1
  Site: TATACAAACAGGAATTCATGTACA at -94 (score 5.6)
  mcp1 (Pmen_1353): Methyl-accepting chemotaxis protein
Operon folM-folE-folB-PF06844-PF08888
  Sites: TGTACAAAACACATGGATCGTACA at -251 (score 5.6); TGTACAACCCGCAGCTCTGGTATA at -118 (score 4.6)
  folM (Pmen_3288): FolM Alternative dihydrofolate reductase 1
  folE (Pmen_3289): GTP cyclohydrolase I (EC 3.5.4.16) type 1
  folB (Pmen_3290): Dihydroneopterin triphosphate epimerase
  PF06844 (Pmen_3291): protein of unknown function DUF1244
  PF08888 (Pmen_3292): HopJ type III effector protein
Operon COG3272-phrR-phr-PF07366-PF00106-PF01593-PF07103-PF02353-PF11086
  Sites: TGTACAAATCATTTGACTTGTACA at -92 (score 6.4); TGTACATGCACCAACATATGTACA at -42 (score 5.2)
  COG3272 (Pmen_1073): COG1683: Uncharacterized conserved protein / COG3272: Hypothetical protein YbgA
  phrR (Pmen_1072): Transcriptional regulator, MerR family, associated with photolyase
  phr (Pmen_1071): Deoxyribodipyrimidine photolyase (EC 4.1.99.3)
  PF07366 (Pmen_1070): Protein of unknown function DUF1486
  PF00106 (Pmen_1069): Oxidoreductase, short-chain dehydrogenase/reductase family (EC 1.1.1.-)
  PF01593 (Pmen_1068): Flavin containing amine oxidoreductase
  PF07103 (Pmen_1067): Protein of unknown function DUF1365
  PF02353 (Pmen_1066): S-adenosyl-L-methionine dependent methyltransferase, similar to cyclopropane-fatty-acyl-phospholipid synthase
  PF11086 (Pmen_1065): Protein of unknown function DUF2878

Biological process: Light-dependent DNA repair
Effector: Blue light; Adenosylcobalamin
Regulator family: MerR
Regulator locus tag: Pmen_1072
Regulog: PhrR - Pseudomonadaceae
